Pathway figure: Kupffer Cells
Paper: Kupffer Cells. Elise Slevin, et al. Am J Pathol. 2020 Nov;190(11):2185-2193. PMC7587925, F3
Automatic matches of the figure's words to Homo sapiens gene names (unchecked): TNF, TRAF6, LBP, MYD88, CD14, TLR4, ELK1

Caption: Overview of lipopolysaccharide (LPS)/CD14/toll-like receptor 4 (TLR4) signaling pathway in alcohol-associated liver disease. Chronic ethanol exposure leads to bacterial translocation and increased leaking of the gut barrier and translocation of LPS from gut to liver. In liver, lipopolysaccharide binding protein (LBP; the shuttle protein) transfers LPS to CD14, which facilitates the binding of LPS to TLR-4/MD-2/IRAK complex. TLR4 undergoes dimerization and transduces signal by MyD88-dependent and TRIF-dependent pathways. The subsequent downstream signaling included the recruitment of IRAK4, IRAK1, and TRAF-6, which ultimately leads to the production of proinflammatory cytokines by the activation of NF-κB, JUNK, Erk1/2, and p38 MAPK pathways. IKK2, inhibitor of nuclear factor kappa-B kinase 2; IRAK, IL-1R–associated kinase; IRF, interferon regulatory factor; JNK1, c-Jun N-terminal kinase 1; MD-2, myeloid differentiation protein-2; TNF-α, tumor necrosis factor-α; TRAF, TNF receptor associated factor; TRIF, TIR-domain-containing adapter-inducing interferon-β.
